Ddx58: innate immunity interactions
Curated in InnateDB. Organism: Mus musculus.

- Complex of 291 interactors (physical association; G3bp1 rna, Mug1 rna, Sepsecs rna, Kif24 rna, Rtn3 rna, Tmem210 rna, Bpifb5 rna, Bcas1 rna, Mamld1 rna, 4933411K16Rik rna, Mfge8 rna, Tead3 rna, Cope rna, P4htm rna, Dnttip1 rna, Rab11fip2 rna, Dnajc10 rna, Src rna, Fbxo28 rna, Fstl4 rna, Mrpl15 rna, Zc3h10 rna, Mob3b rna, Mt4 rna, Bdkrb1 rna, Hmox1 rna, 6030452D12Rik rna, Ubr3 rna, Ikbke rna, Ctnna1 rna, Dcaf7 rna, Kndc1 rna, Camk1g rna, Dcaf5 rna, Hira rna, Ranbp2 rna, Kpnb1 rna, Mink1 rna, BC025446 rna, 1700019G17Rik rna, Ddx17 rna, Taar9 rna, Pgf rna, Mapk8ip2 rna, Rps2 rna, Slc25a4 rna, Chid1 rna, Slc25a1 rna, Pycrl rna, Tmprss3 rna, Gm6460 rna, Draxin rna, Tnxb rna, Fus rna, Rangap1 rna, Stk17b rna, Gtpbp6 rna, Fgfr4 rna, Miox rna, 2310061C15Rik rna, Tnrc6c rna, Nlrc5 rna, Epn1 rna, Dlst rna, Neu1 rna, Asb13 rna, Rere rna, Luc7l2 rna, Srsf1 rna, Ccnc rna, Ebf4 rna, Chd4 rna, Mknk2 rna, Hadh rna, Scarf2 rna, 2310036O22Rik rna, Acsf2 rna, Cxcr4 rna, Ddi2 rna, Mtch2 rna, Zfp692 rna, Ifngr2 rna, March6 rna, Rundc3a rna, Snhg3 rna, Kpna2 rna, Sox15 rna, BC005537 rna, Hdac10 rna, Pcsk7 rna, Npm3 rna, Pfkl rna, Gabarap rna, Serpina10 rna, Ddx51 rna, Sdk2 rna, Csnk1g2 rna, Pi4ka rna, Rnf115 rna, Sumo3 rna, Gnpat rna, Masp2 rna, Tbrg4 rna, Vamp2 rna, Sdf2l1 rna, Alg9 rna, Cth rna, Parvg rna, Tssk5 rna, Sh3rf1 rna, Zranb2 rna, Sec24c rna, Recql5 rna, Psmd6 rna, Parl rna, Rsl24d1 rna, Rnf5 rna, Mdn1 rna, Rab4b rna, Rexo1 rna, Thumpd3 rna, Atp13a2 rna, Pou2af1 rna, Timm23 rna, Chd3 rna, Tmbim6 rna, Ifrd2 rna, Srsf5 rna, Gnas rna, Smg5 rna, Hnrnpab rna, Mal rna, Pex19 rna, Srpr rna, Rnf4 rna, Olfr1163 rna, Traf2 rna, Bap1 rna, Aspa rna, Shisa5 rna, Acaca rna, Ddx50 rna, Olfr684 rna, Rbx1 rna, Coq6 rna, Dtnb rna, Eif4g1 rna, Morc2a rna, Opn5 rna, Anapc2 rna, Lrrc33 rna, Rabggtb rna, Pdia6 rna, Tcf3 rna, Glt8d1 rna, Wdr61 rna, Inhbb rna, Adnp2 rna, Ilf3 rna, Ubp1 rna, Ranbp3 rna, R3hdm1 rna, Mcm7 rna, Xrn2 rna, Hiat1 rna, Mcm4 rna, Pa2g4 rna, P2rx4 rna, Dand5 rna, Slc29a1 rna, Elovl1 rna, Ccna2 rna, Rbm38 rna, Dtymk rna, Appbp2 rna, ORF61 rna, Mef2d rna, Mkrn1 rna, Tkt rna, Ddx49 rna, Dgkz rna, Amy1 rna, Nat10 rna, Ankzf1 rna, Cabin1 rna, Ptp4a2 rna, Lactb2 rna, Pml rna, Imp3 rna, Polr2d rna, Bst2 rna, Emd rna, 2010204K13Rik rna, D4Wsu53e rna, Lrrc71 rna, Rcl1 rna, Arhgap23 rna, Ahcy rna, Bhlhe40 rna, Cyb5r1 rna, Bag3 rna, Ivns1abp rna, Lphn1 rna, Ak2 rna, Spcs3 rna, Tug1 rna, Nedd8 rna, B4galt1 rna, Pitpnm2 rna, 2410001C21Rik rna, Actc1 rna, Rasal1 rna, Rnf123 rna, TDPOZ1 rna, 1300001I01Rik rna, Xrcc6bp1 rna, Rer1 rna, Cyb5b rna, Pcnp rna, Stmn1 rna, Nup62 rna, Gna11 rna, Ncapd2 rna, Dpp7 rna, Vipas39 rna, Arfgap1 rna, Cd72 rna, Mll2 rna, Klhdc2 rna, Mll3 rna, Rmnd1 rna, 2810008D09Rik rna, Wdr77 rna, Slc35c2 rna, Tlk2 rna, Pdcd6 rna, Irf3 rna, Rgl2 rna, Rrnad1 rna, Clk1 rna, BC005624 rna, Zcchc17 rna, Fermt3 rna, Dync1li1 rna, Ing4 rna, Ace rna, Mettl22 rna, Tef rna, Dnaja3 rna, Pafah1b3 rna, Pdcd11 rna, Atp2a1 rna, Sall1 rna, Ctsa rna, Atg4d rna, Rbm6 rna, Slc25a12 rna, Psmb7 rna, Dctn2 rna, Ino80 rna, Chtop rna, Fbxl3 rna, Bmi1 rna, Csnk1d rna, Arl1 rna, Clcn4-2 rna, Tuba3a rna, Oxct1 rna, Trim25 rna, Tbc1d23 rna, Pnp rna, Mbtd1 rna, Trim11 rna, Akt3 rna, Kif1c rna, Prpsap1 rna, Smap2 rna, Larp1 rna, Olfr456 rna, Supt4h1 rna, Spata2 rna, Uhrf1bp1l rna, Sae1 rna). rna immunoprecipitation, B cell, spleen, PMID 23553835
- Complex of 3 interactors (physical association). anti tag coimmunoprecipitation, B cell, spleen, PMID 23553835
- Complex of 4 interactors (physical association). anti tag coimmunoprecipitation, epithelial cell, embryonic kidney cell line, PMID 23374343
- Complex of 45 interactors (physical association; Oasl1 dna, Irf7 dna, Fgl2 dna, Ccl5 dna, Edil3 dna, Hist1h2bb dna, Il10 dna, Rsad2 dna, Ccrn4l dna, Mx1 dna, Cd72 dna, Ifih1 dna, Cmpk2 dna, Zfp583 dna, Cbr2 dna, Oas3 dna, Mx2 dna, Gpr85 dna, Ifi27l2a dna, Bank1 dna, Olfr1230 dna, Oasl2 dna, Il27 dna, Stard6 dna, Ddx60 dna, Ddhd1 dna, Nusap1 dna, Nt5c3 dna, Rtp4 dna, Mrto4 dna, Cenpw dna, Htr2a dna, Siglec1 dna, Fbxo39 dna, Rad51 dna, Usp18 dna, Cdkn2c dna, Rdh14 dna, Plk1 dna, Ddx58 dna, Gm5129 dna, Dhx58 dna). chromatin immunoprecipitation assay, macrophage, bone marrow, PMID 22982991
- Ddx58 interacts with Ddx17 (physical association; Ddx17 rna). rna immunoprecipitation, B cell, spleen, PMID 23553835
- Ddx58 interacts with Foxo3 (physical association; Ddx58 dna). chromatin immunoprecipitation assay, macrophage, bone marrow, PMID 22982991
- Ddx58 interacts with G3bp1 (physical association; G3bp1 rna). rna immunoprecipitation, B cell, spleen, PMID 23553835
- Ddx58 interacts with Ikbke (physical association; Ikbke rna). rna immunoprecipitation, B cell, spleen, PMID 23553835
- Ddx58 interacts with Irf3 (physical association; Irf3 rna). rna immunoprecipitation, B cell, spleen, PMID 23553835
- Ddx58 interacts with Kif24 (physical association; Kif24 rna). rna immunoprecipitation, B cell, spleen, PMID 23553835
- Ddx58 interacts with Mavs (physical association). anti bait coimmunoprecipitation, fibroblast, ear, PMID 21703540
- Ddx58 interacts with Mfge8 (physical association; Mfge8 rna). rna immunoprecipitation, B cell, spleen, PMID 23553835
- Ddx58 interacts with Nfkb1 (physical association; Nfkb1 rna). rna immunoprecipitation, B cell, spleen, PMID 23553835
- Ddx58 interacts with Rpl13 (physical association). anti bait coimmunoprecipitation, B cell, spleen, PMID 23553835
- Ddx58 interacts with Sepsecs (physical association; Sepsecs rna). rna immunoprecipitation, B cell, spleen, PMID 23553835
- Ddx58 interacts with Src (physical association; Src rna). rna immunoprecipitation, B cell, spleen, PMID 23553835
- Ddx58 interacts with Stat3 (physical association). rna immunoprecipitation, B cell, spleen, PMID 23553835
- Ddx58 interacts with Tank (physical association). anti bait coimmunoprecipitation, fibroblast, embryo, PMID 21419663
- Ddx58 interacts with Tbk1 (physical association). coimmunoprecipitation, fibroblast, connective tissue, PMID 18977754; affinity chromatography technology, PMID 23950712
- RIPK1 interacts with Ddx58 (physical association). anti bait coimmunoprecipitation, fibroblast, embryo, PMID 21419663